HrcA regulon
Bacillus cereus ATCC 14579, RegPrecise 3

Biological process: Heat shock response
Effector: Heat shock
Regulator family: HrcA
Regulator locus tag: BC4314
Regulog: HrcA - Bacillales
Regulator type: Transcription factor
Regulation mode: repressor
Size: 5 genes in 2 operons
Method: comparative genomics reconstruction; positions are relative to the first gene's start codon

Regulated operons:
Operon hrcA-grpE-dnaK
  Site: TTAGCACTCAAAGACAAAGAGTGCTAA at -43 (score 7.4)
  hrcA (BC4314): Heat-inducible transcription repressor HrcA
  grpE (BC4313): Heat shock protein GrpE
  dnaK (BC4312): Chaperone protein DnaK
Operon groES-groEL
  Site: TTAGCACTCGGATGACTTGAGTGCTAA at -67 (score 7.2)
  groES (BC0294): Co-chaperonin GroES (HSP10 family)
  groEL (BC0295): Chaperonin GroEL (HSP60 family)
